Reaction catalysed:
- 7,8-dihydroneopterin 3'-triphosphate + H2O = 7,8-dihydroneopterin 3'-phosphate + diphosphate + H(+)
Rhea reactions: 7,8-dihydroneopterin 3'-triphosphate + H2O = 7,8-dihydroneopterin 3'-phosphate + diphosphate + H(+) (RHEA:25302)
Cofactors recorded on its proteins: Mg(2+) (5), Mn(2+) (2)
Pathways recorded on its proteins:
- Cofactor biosynthesis; tetrahydrofolate biosynthesis (1)

Swiss-Prot proteins (6 in 6 organisms):
- Arabidopsis thaliana (Mouse-ear cress): NUDT1 (Q9CA40)
- Escherichia coli (strain K12): nudB (P0AFC0)
- Escherichia coli O157:H7: nudB (P0AFC1)
- Haemophilus influenzae (strain ATCC 51907 / DSM 11121 / KW20 / Rd): nudB (P44635)
- Limosilactobacillus reuteri (strain DSM 20016) (Lactobacillus reuteri): folQ3 (A5VL09)
- Shigella flexneri: nudB (P0AFC2)

This is EC 3.6.1.67, dihydroneopterin triphosphate diphosphatase.
Other names: dihydroneopterin triphosphate pyrophosphohydrolase
Class: Hydrolases (EC 3.-.-.-) > Acting on acid anhydrides (EC 3.6.-.-) > In phosphorus-containing anhydrides (EC 3.6.1.-)
Comments:
- The enzyme participates in a folate biosynthesis pathway, which is found in bacteria, fungi, and plants.
- Formerly EC 3.6.1.n4.
